microRNA: hsa-miR-1303
Species: Homo sapiens
Database: miRTarBase
Content: experimentally tested microRNA to target interactions; genes are those of the organism named

Repressed targets with strong evidence (3):
- THSD7A (thrombospondin type 1 domain containing 7A): Luciferase reporter assay, Western blotting, qRT-PCR (site GAAAAACCACUUUCAUCUCUAAA//CCUAACCCCUUAACCCUCUAAAA); PMID 37847360
- ATG2B (autophagy related 2B): Luciferase reporter assay, qRT-PCR, Western blot; PMID 26771516
- CLDN18 (claudin 18): Luciferase reporter assay, qRT-PCR, Western blot (site UAGCCUCAGUCUCUGUCUCUAAA, UAGCCUCAGUCUCUGAUCUACUA); PMID 24647998

Weak evidence from CLASH, PMID 23622248 (30):
- ACTB (actin beta)
- AHNAK (AHNAK nucleoprotein)
- CDK6 (cyclin dependent kinase 6)
- DEF8 (differentially expressed in FDCP 8 homolog)
- EIF3I (eukaryotic translation initiation factor 3 subunit I)
- FASN (fatty acid synthase)
- FAT3 (FAT atypical cadherin 3)
- FHOD3 (formin homology 2 domain containing 3)
- FRS2 (fibroblast growth factor receptor substrate 2)
- GEMIN5 (gem nuclear organelle associated protein 5)
- HSCB (HscB mitochondrial iron-sulfur cluster cochaperone)
- HUWE1 (HECT, UBA and WWE domain containing E3 ubiquitin protein ligase 1)
- HYLS1 (HYLS1 centriolar and ciliogenesis associated)
- L1TD1 (LINE1 type transposase domain containing 1)
- MED13 (mediator complex subunit 13)
- MET (MET proto-oncogene, receptor tyrosine kinase)
- MLLT6 (MLLT6, PHD finger containing)
- NCAPD2 (non-SMC condensin I complex subunit D2)
- OR51E2 (olfactory receptor family 51 subfamily E member 2)
- P3H4 (prolyl 3-hydroxylase family member 4 (inactive))
- PITRM1 (pitrilysin metallopeptidase 1)
- PRRC2A (proline rich coiled-coil 2A)
- PSME4 (proteasome activator subunit 4)
- RPL7A (ribosomal protein L7a)
- RPS16 (ribosomal protein S16)
- RPS8 (ribosomal protein S8)
- RUBCN (rubicon autophagy regulator)
- SOAT1 (sterol O-acyltransferase 1)
- USP54 (ubiquitin specific peptidase 54)
- ZNF264 (zinc finger protein 264)

Weak evidence from HITS-CLIP, PMID 19536157 (4):
GPR183, RBM18, ZFP30, ZNF669

Weak evidence from HITS-CLIP, PMID 21572407 (1):
- PHKA1 (phosphorylase kinase regulatory subunit alpha 1)

Weak evidence from HITS-CLIP, PMID 23313552 (9):
AKAP6, CACNG8, CPS1, HEATR5A, LARS1, MAP4K2, ORMDL2, TRAT1, ZNF101

Weak evidence from HITS-CLIP, PMID 23824327 (66):
- API5 (apoptosis inhibitor 5)
- ART4 (ADP-ribosyltransferase 4 (inactive) (Dombrock blood group))
- ATP5MC1 (ATP synthase membrane subunit c locus 1)
- BACE2 (beta-secretase 2)
- BORCS7 (BLOC-1 related complex subunit 7)
- C2orf68 (chromosome 2 open reading frame 68)
- CASTOR2 (cytosolic arginine sensor for mTORC1 subunit 2)
- CCS (copper chaperone for superoxide dismutase)
- CENPN (centromere protein N)
- DCX (doublecortin)
- DENND6A (DENN domain containing 6A)
- DNAH10OS (dynein axonemal heavy chain 10 opposite strand)
- DPP8 (dipeptidyl peptidase 8)
- DUSP19 (dual specificity phosphatase 19)
- FAHD1 (FAH domain containing oxaloacetate decarboxylase 1)
- GDE1 (glycerophosphodiester phosphodiesterase 1)
- GMEB1 (glucocorticoid modulatory element binding protein 1)
- GNE (glucosamine (UDP-N-acetyl)-2-epimerase/N-acetylmannosamine kinase)
- GPR156 (G protein-coupled receptor 156)
- GRK3 (G protein-coupled receptor kinase 3)
- GUCA1B (guanylate cyclase activator 1B)
- GXYLT2 (glucoside xylosyltransferase 2)
- ICA1L (islet cell autoantigen 1 like)
- IFNAR1 (interferon alpha and beta receptor subunit 1)
- IPO9 (importin 9)
- KIR3DX1 (killer cell immunoglobulin like receptor, three Ig domains X1 (pseudogene))
- KLHL27 (kelch like family member 27)
- KLHL9 (kelch like family member 9)
- KREMEN1 (kringle containing transmembrane protein 1)
- LMOD3 (leiomodin 3)
- LYPLA1 (lysophospholipase 1)
- MACC1 (MET transcriptional regulator MACC1)
- MCUR1 (mitochondrial calcium uniporter regulator 1)
- MINDY1 (MINDY lysine 48 deubiquitinase 1)
- MIOX (myo-inositol oxygenase)
- MSRB3 (methionine sulfoxide reductase B3)
- MYO5A (myosin VA)
- NEK8 (NIMA related kinase 8)
- PHF20 (PHD finger protein 20)
- PLIN3 (perilipin 3)
- POLR3A (RNA polymerase III subunit A)
- PPDPF (pancreatic progenitor cell differentiation and proliferation factor)
- PTPRJ (protein tyrosine phosphatase receptor type J)
- PURB (purine rich element binding protein B)
- RELA (RELA proto-oncogene, NF-kB subunit)
- RHOBTB3 (Rho related BTB domain containing 3)
- RNF19B (ring finger protein 19B)
- RNF8 (ring finger protein 8)
- RRP36 (ribosomal RNA processing 36)
- RSBN1L (round spermatid basic protein 1 like)
- SLC26A2 (solute carrier family 26 member 2)
- SPPL3 (signal peptide peptidase like 3)
- TAOK1 (TAO kinase 1)
- TLCD2 (TLC domain containing 2)
- TTPAL (alpha tocopherol transfer protein like)
- UTP6 (UTP6 small subunit processome component)
- VHL (von Hippel-Lindau tumor suppressor)
- WDPCP (WD repeat containing planar cell polarity effector)
- YIPF4 (Yip1 domain family member 4)
- ZMYM1 (zinc finger MYM-type containing 1)
- ZNF384 (zinc finger protein 384)
- ZNF556 (zinc finger protein 556)
- ZNF677 (zinc finger protein 677)
- ZNF708 (zinc finger protein 708)
- ZNF793 (zinc finger protein 793)
- ZNF813 (zinc finger protein 813)

Weak evidence from HITS-CLIP, PMID 24906430 (1):
UBN2

Weak evidence from HITS-CLIP, PMID 27418678 (9):
C19orf47 GRIK2 NSMCE2 NXPE3 PAG1 PIAS2 PLD5 PSPH ZNF276

Weak evidence from HITS-CLIP, PMID 28735896 (1):
- STON2 (stonin 2)

Weak evidence from PAR-CLIP, HITS-CLIP, PMID 21572407 (1):
- QNG1 (Q-nucleotide N-glycosylase 1)

Weak evidence from PAR-CLIP, PMID 20371350 (5):
CLSPN, COMMD2, PARP1, PLAAT3, SON

Weak evidence from PAR-CLIP, PMID 21572407 (17):
- RAB22A (RAB22A, member RAS oncogene family)
- RNF20 (ring finger protein 20)
- AKAP8 (A-kinase anchoring protein 8)
- KIAA1549 (KIAA1549)
- FBXW7 (F-box and WD repeat domain containing 7)
- ZNF662 (zinc finger protein 662)
- PGRMC1 (progesterone receptor membrane component 1)
- EIF1AX (eukaryotic translation initiation factor 1A X-linked)
- MAP3K5 (mitogen-activated protein kinase kinase kinase 5)
- DAZAP1 (DAZ associated protein 1)
- HOXD13 (homeobox D13)
- COLEC12 (collectin subfamily member 12)
- KNSTRN (kinetochore localized astrin (SPAG5) binding protein)
- GIGYF1 (GRB10 interacting GYF protein 1)
- ZNF485 (zinc finger protein 485)
- RPS3 (ribosomal protein S3)
- HDDC2 (HD domain containing 2)

Weak evidence from PAR-CLIP, PMID 22012620 (6):
CCN1, CHRNB1, COLEC10, ILDR1, PPIC, RNF213

Weak evidence from PAR-CLIP, PMID 22100165 (3):
- SLC30A10 (solute carrier family 30 member 10)
- PRPF4 (pre-mRNA splicing tri-snRNP complex factor PRPF4)
- NEU3 (neuraminidase 3)

Weak evidence from PAR-CLIP, PMID 23446348 (13):
ABHD15 GINS4 HINFP HOXA10 IGDCC4 LAYN MAVS NDUFV3 NIPAL3 NLRP9 NTMT1 PRKN SRSF10

Weak evidence from PAR-CLIP, PMID 23592263 (24):
- CDKN1B (cyclin dependent kinase inhibitor 1B)
- TWF1 (twinfilin actin binding protein 1)
- BUB3 (BUB3 mitotic checkpoint protein)
- SUMO2 (small ubiquitin like modifier 2)
- NUCB1 (nucleobindin 1)
- IL6ST (interleukin 6 cytokine family signal transducer)
- KIF2C (kinesin family member 2C)
- NKAPD1 (NKAP domain containing 1)
- SDHD (succinate dehydrogenase complex subunit D)
- NCBP2 (nuclear cap binding protein subunit 2)
- ATF7IP (activating transcription factor 7 interacting protein)
- RNF126 (ring finger protein 126)
- THAP1 (THAP domain containing 1)
- FNDC3A (fibronectin type III domain containing 3A)
- NDUFB5 (NADH:ubiquinone oxidoreductase subunit B5)
- H2AZ1 (H2A.Z variant histone 1)
- YOD1 (YOD1 deubiquitinase)
- UBE2S (ubiquitin conjugating enzyme E2 S)
- SPTY2D1 (SPT2 chromatin protein domain containing 1)
- FAM177A1 (family with sequence similarity 177 member A1)
- ZYG11B (zyg-11 family member B, cell cycle regulator)
- TBPL1 (TATA-box binding protein like 1)
- SRSF3 (serine and arginine rich splicing factor 3)
- NUP133 (nucleoporin 133)

Weak evidence from PAR-CLIP, PMID 24398324 (3):
NRAS, PCSK9, RBPJL

Weak evidence from PAR-CLIP, PMID 26701625 (3):
HGS, TMEM167A, DCUN1D3

Weak evidence from PAR-CLIP, PMID 27292025 (3):
- NBPF11 (NBPF member 11)
- SPON2 (spondin 2)
- ZNF747 (zinc finger protein 747)
